(N)1-acetylisoniazid
Homo sapiens, Comparative Toxicogenomics Database, MeSH C006377

Interactions in context:
- MPO protein results in increased oxidation of (N)1-acetylisoniazid (PMID 26867495)
